EEF1A2 (Homo sapiens): relations recorded in PhosphoSitePlus

EEF1A2 has its phosphorylation controlled by BRAF [PMID 21712546, 22378069, 23911959, 27251275]; MAPK8 [PMID 23608534, 34257105]; RAF1 [PMID 21712546, 22378069, 23911959, 27251275].